yteV
Bacillus subtilis 168, DBTBS 4.1

Genes
Genes Synonyms Direction Genome position Function COG ID
yteV cse60 - 3078393..3078575

 

Operon evidence: downstream genes are in the opposite direction
Reference: Henriques AO, et al. (1997)

Promoters

Binding factor Regulation Location Absolute position Binding seq.(cis-element) Experimental evidence
SigE Promoter -37:+7 3078589..3078632 TCTATCATAACGCTGTTCCAAACGGAATAGATTGATAGAGAAAG Henriques AO, et al. (1997): PE HM OV DB RG

Terminator

Terminator sequence Absolute position Position from stop codon Free energy [kcal/mol] Downstream of
AAAAAGATCTTTCCGCAGGCGCGGAAAGATCTTTTTTGTTAATATG
     >>>>>>>>>>>    <<<<<<<<<<<
3078364..3078389
4..29
-20.6
yteV
